Ethanol (part 11 of 12)
Rattus norvegicus, Comparative Toxicogenomics Database, MeSH D000431

- Ethanol results in increased negative regulation of histone H3-K9 acetylation, in Placenta (PMID 29802914)
- Ethanol results in increased negative regulation of histone H3-K9 acetylation, in Liver (PMID 31075344)
- [Ethanol results in increased negative regulation of histone H3-K9 acetylation] which binds to APOB promoter, in Liver (PMID 31075344)
- [Ethanol results in increased negative regulation of histone H3-K9 acetylation] which binds to LDLR promoter, in Liver (PMID 31075344)
- [Ethanol results in increased negative regulation of histone H3-K9 acetylation] which binds to SCARB1 promoter, in Liver (PMID 31075344)
- 6-chloro-2,3,4,9-tetrahydro-1H-carbazole-1-carboxamide inhibits the reaction [Resveratrol inhibits the reaction [Ethanol results in increased negative regulation of insulin secretion involved in cellular response to glucose stimulus]], in Insulin-Secreting Cells, Cell Line, Tumor (PMID 32087266)
- Ethanol results in increased negative regulation of insulin secretion involved in cellular response to glucose stimulus, in Insulin-Secreting Cells, Cell Line, Tumor (PMID 32087266)
- N-(4-(1-benzoylpiperidin-4-yl)butyl)-3-(pyridin-3-yl)acrylamide inhibits the reaction [Resveratrol inhibits the reaction [Ethanol results in increased negative regulation of insulin secretion involved in cellular response to glucose stimulus]], in Insulin-Secreting Cells, Cell Line, Tumor (PMID 32087266)
- Nicotinamide Mononucleotide inhibits the reaction [Ethanol results in increased negative regulation of insulin secretion involved in cellular response to glucose stimulus], in Insulin-Secreting Cells, Cell Line, Tumor (PMID 32087266)
- Resveratrol inhibits the reaction [Ethanol results in increased negative regulation of insulin secretion involved in cellular response to glucose stimulus], in Insulin-Secreting Cells, Cell Line, Tumor (PMID 32087266)
- SRT1720 inhibits the reaction [Ethanol results in increased negative regulation of insulin secretion involved in cellular response to glucose stimulus], in Insulin-Secreting Cells, Cell Line, Tumor (PMID 32087266)
- Ethanol results in increased negative regulation of kidney development, in Kidney (PMID 29548890)
- 2,6-difluoro-N-(1-(4-hydroxy-2-(trifluoromethyl)benzyl)-1H-pyrazol-3-yl)benzamide inhibits the reaction [Ethanol results in increased negative regulation of mitotic cell cycle], in Liver, Cell Line (PMID 26033013)
- corosolic acid inhibits the reaction [Ethanol results in increased negative regulation of mitotic cell cycle], in Liver, Cell Line (PMID 26033013)
- Ethanol results in increased negative regulation of mitotic cell cycle, in Liver, Cell Line (PMID 26033013)
- Lanthanoid Series Elements inhibits the reaction [Ethanol results in increased negative regulation of mitotic cell cycle], in Liver, Cell Line (PMID 26033013)
- ORAI1 protein affects the reaction [Ethanol results in increased negative regulation of mitotic cell cycle], in Liver, Cell Line (PMID 26033013)
- STIM1 protein affects the reaction [Ethanol results in increased negative regulation of mitotic cell cycle], in Liver, Cell Line (PMID 26033013)
- Ethanol results in increased negative regulation of neurogenesis, in Hippocampus (PMID 32497709)
- Ethanol results in increased negative regulation of organ growth, in Heart (PMID 30368987)
- Hesperidin inhibits the reaction [Ethanol results in increased negative regulation of organ growth], in Heart (PMID 30368987)
- Ethanol results in increased negative regulation of protein homodimerization activity, in Basal Ganglia (PMID 29205397)
- [Ethanol results in increased negative regulation of protein homodimerization activity] inhibits the reaction [DRD2 protein binds to DRD2 protein], in Basal Ganglia (PMID 29205397)
- Ethanol results in increased negative regulation of SMAD protein signal transduction, in Bone Marrow, Mesenchymal Stem Cells (PMID 29617878)
- Ethanol inhibits the reaction [Streptozocin affects negative regulation of superoxide dismutase activity] (PMID 23500772)
- Ethanol results in increased negative regulation of superoxide dismutase activity, in Liver (PMID 32151596)
- p-coumaric acid inhibits the reaction [Ethanol results in increased negative regulation of superoxide dismutase activity], in Liver (PMID 32151596)
- Ethanol results in increased negative regulation of synaptic plasticity, in Hippocampus (PMID 32497709)
- Ethanol results in increased negative regulation of transferase activity, in Liver (PMID 32151596)
- p-coumaric acid inhibits the reaction [Ethanol results in increased negative regulation of transferase activity], in Liver (PMID 32151596)
- Ethanol results in increased negative regulation of transforming growth factor beta receptor signaling pathway, in Bone Marrow, Mesenchymal Stem Cells (PMID 29617878)
- Ethanol affects neurogenesis, in Hippocampus (PMID 34547370)
- apple polyphenol extract inhibits the reaction [Ethanol results in increased neuron death], in CA1 Region, Hippocampal, Pyramidal Cells, Neurons (PMID 32360496)
- apple polyphenol extract inhibits the reaction [Ethanol results in increased neuron death], in CA1 Region, Hippocampal, Nissl Bodies (PMID 32360496)
- Ethanol results in increased neuron death, in CA1 Region, Hippocampal, Pyramidal Cells, Neurons (PMID 32360496)
- Ethanol results in increased neuron death, in CA1 Region, Hippocampal, Nissl Bodies (PMID 32360496)
- Ethanol results in decreased neuron development, in Embryo, Mammalian, Telencephalon (PMID 16770775)
- Cyanamide promotes the reaction [Ethanol results in decreased NF-kappaB binding], in Pancreas, Acinar Cells (PMID 11781286)
- Ethanol results in decreased NF-kappaB binding, in Pancreas, Acinar Cells (PMID 11781286)
- beta-patchoulene analog inhibits the reaction [Ethanol results in decreased nitric oxide biosynthetic process], in Stomach (PMID 29339218)
- chebulagic acid inhibits the reaction [Ethanol results in decreased nitric oxide biosynthetic process], in Stomach (PMID 28963034)
- Ethanol promotes the reaction [[manganese chloride results in increased abundance of Manganese] which results in increased nitric oxide biosynthetic process], in Hippocampus (PMID 30844427)
- Ethanol results in decreased nitric oxide biosynthetic process, in Stomach (PMID 28456544, 28963034, 29339218)
- Ethanol results in increased nitric oxide biosynthetic process, in Oviducts (PMID 27265477)
- Ethanol results in increased nitric oxide biosynthetic process, in Hippocampus (PMID 30844427)
- gamma-Aminobutyric Acid inhibits the reaction [Ethanol results in decreased nitric oxide biosynthetic process], in Stomach (PMID 28456544)
- Lansoprazole inhibits the reaction [Ethanol results in decreased nitric oxide biosynthetic process], in Stomach (PMID 29339218)
- apple polyphenol extract inhibits the reaction [[Ethanol affects nitric oxide metabolic process] which results in increased abundance of Nitric Oxide], in Hippocampus (PMID 32360496)
- Ethanol affects nitric oxide metabolic process, in Hippocampus (PMID 32360496)
- Ethanol affects nitric oxide metabolic process, in Cerebellar Cortex, Subcellular Fractions (PMID 33314588)
- Ethanol affects nitric oxide metabolic process (PMID 35156864)
- Ethanol affects nitric oxide metabolic process, in Serum (PMID 38341112)
- [Ethanol affects nitric oxide metabolic process] which results in decreased abundance of Nitric Oxide, in Serum (PMID 38341112)
- [Ethanol affects nitric oxide metabolic process] which results in increased abundance of Nitric Oxide, in Hippocampus (PMID 32360496)
- [Ethanol affects nitric oxide metabolic process] which results in increased abundance of Nitric Oxide, in Cerebellar Cortex, Subcellular Fractions (PMID 33314588)
- [Ethanol affects nitric oxide metabolic process] which results in increased abundance of Nitrites (PMID 35156864)
- Ethanol promotes the reaction [[[manganese chloride results in increased abundance of Manganese] which affects nitric oxide metabolic process] which results in increased abundance of Nitric Oxide], in Cerebellar Cortex, Subcellular Fractions (PMID 33314588)
- myricetin inhibits the reaction [[Ethanol affects nitric oxide metabolic process] which results in increased abundance of Nitrites] (PMID 35156864)
- Omeprazole inhibits the reaction [[Ethanol affects nitric oxide metabolic process] which results in decreased abundance of Nitric Oxide], in Serum (PMID 38341112)
- wuji wan formula inhibits the reaction [[Ethanol affects nitric oxide metabolic process] which results in decreased abundance of Nitric Oxide], in Serum (PMID 38341112)
- Ethanol results in decreased ossification, in Bone Marrow, Stem Cells (PMID 31887396)
- Ethanol results in decreased ossification, in Bone Marrow, Stem Cells, Cells, Cultured (PMID 37024064)
- Ethanol results in decreased osteoblast differentiation, in Osteoblasts, Cells, Cultured (PMID 17582586)
- [Ethanol co-treated with Tolbutamide] results in decreased oxidative phosphorylation, in Heart, Mitochondria (PMID 1036417)
- Docosahexaenoic Acids inhibits the reaction [Ethanol results in increased peptidyl-tyrosine modification], in Hippocampus, Entorhinal Cortex (PMID 25029343)
- Docosahexaenoic Acids inhibits the reaction [[Ethanol results in increased protein oxidation] which results in increased peptidyl-tyrosine modification], in Hippocampus, Entorhinal Cortex (PMID 25029343)
- Ethanol results in increased peptidyl-tyrosine modification, in Hippocampus, Entorhinal Cortex (PMID 25029343)
- [Ethanol results in increased protein oxidation] which results in increased peptidyl-tyrosine modification, in Hippocampus, Entorhinal Cortex (PMID 25029343)
- Ethanol affects phospholipid biosynthetic process, in Muscle, Skeletal (PMID 12850777)
- [Ethanol co-treated with Cyanamide] affects phospholipid biosynthetic process, in Muscle, Skeletal (PMID 12850777)
- Ethanol results in increased phospholipid biosynthetic process, in Liver (PMID 28442378)
- Ethanol results in increased phospholipid biosynthetic process, in Kidney (PMID 28442378)
- Ethanol results in increased phospholipid biosynthetic process, in Plasma (PMID 28442378)
- zingerone inhibits the reaction [Ethanol results in increased phospholipid biosynthetic process], in Liver (PMID 28442378)
- zingerone inhibits the reaction [Ethanol results in increased phospholipid biosynthetic process], in Kidney (PMID 28442378)
- zingerone inhibits the reaction [Ethanol results in increased phospholipid biosynthetic process], in Plasma (PMID 28442378)
- Ethanol inhibits the reaction [Rosiglitazone affects positive regulation of adiponectin secretion], in Intra-Abdominal Fat (PMID 24412557)
- dorsomorphin inhibits the reaction [Resveratrol inhibits the reaction [Ethanol affects positive regulation of apoptotic process]], in Schwann Cells, Cells, Cultured (PMID 23770283)
- Ethanol affects positive regulation of apoptotic process, in Schwann Cells, Cells, Cultured (PMID 23770283)
- Ethanol results in increased positive regulation of apoptotic process, in Placenta (PMID 31226463)
- Niacinamide inhibits the reaction [Resveratrol inhibits the reaction [Ethanol affects positive regulation of apoptotic process]], in Schwann Cells, Cells, Cultured (PMID 23770283)
- p-coumaric acid inhibits the reaction [Ethanol results in increased positive regulation of apoptotic process], in Liver (PMID 32151596)
- Resveratrol inhibits the reaction [Ethanol affects positive regulation of apoptotic process], in Schwann Cells, Cells, Cultured (PMID 23770283)
- Ethanol results in increased positive regulation of cell population proliferation, in Pituitary Gland, Tumor Cells, Cultured (PMID 29769550)
- Ethanol results in increased positive regulation of ceramide biosynthetic process, in Hepatocytes, Cell Line, Tumor (PMID 20224005)
- [Carbon Tetrachloride co-treated with Ethanol] results in increased positive regulation of collagen biosynthetic process, in Liver (PMID 30543783)
- Ethanol affects positive regulation of collagen biosynthetic process, in Pancreas, Pancreatic Stellate Cells, Cell Line (PMID 22280800)
- methyl ferulate inhibits the reaction [[Carbon Tetrachloride co-treated with Ethanol] results in increased positive regulation of collagen biosynthetic process], in Liver (PMID 30543783)
- PTHLH protein affects the reaction [Ethanol affects positive regulation of collagen biosynthetic process], in Pancreas, Pancreatic Stellate Cells, Cell Line (PMID 22280800)
- Ethanol results in decreased positive regulation of corticosterone secretion, in Serum (PMID 26188107)
- Ethanol results in increased positive regulation of corticosterone secretion, in Fetus, Serum (PMID 26188107)
- Ethanol results in increased positive regulation of corticosterone secretion, in Fetal Blood, Serum (PMID 29802914)
- Ethanol results in increased positive regulation of corticosterone secretion, in Serum (PMID 29802914)
- Ethanol results in increased positive regulation of corticosterone secretion, in Fetal Blood (PMID 31075344)
- Ethanol results in increased positive regulation of cytokine production involved in inflammatory response, in Liver (PMID 28852734)
- platycodin D inhibits the reaction [Ethanol results in increased positive regulation of cytokine production involved in inflammatory response], in Liver (PMID 28852734)
- [Ethanol results in increased response to stress] which results in increased positive regulation of defecation rhythm, in Gastrointestinal Tract (PMID 32497709)
- Ethanol results in increased positive regulation of ERK1 and ERK2 cascade, in Liver (PMID 32151596)
- p-coumaric acid inhibits the reaction [Ethanol results in increased positive regulation of ERK1 and ERK2 cascade], in Liver (PMID 32151596)
- Ethanol results in increased positive regulation of estrogen secretion, in Plasma (PMID 29769550)
- Ascorbic Acid inhibits the reaction [Ethanol results in decreased positive regulation of flagellated sperm motility], in Spermatozoa (PMID 25637669)
- Ethanol results in decreased positive regulation of flagellated sperm motility, in Spermatozoa (PMID 25637669)
- Ethanol results in decreased positive regulation of glucocorticoid biosynthetic process, in Fetus, Adrenal Cortex (PMID 26188107)
- [Ethanol results in decreased positive regulation of glucocorticoid biosynthetic process] which results in increased abundance of Corticosterone, in Fetus, Adrenal Cortex (PMID 26188107)
- Ethanol results in increased positive regulation of gluconeogenesis, in Liver (PMID 23544086)
- Ethanol results in decreased positive regulation of glutathione peroxidase activity, in Stomach (PMID 25289771)
- Ethanol results in decreased positive regulation of glutathione peroxidase activity, in Myocytes, Cardiac (PMID 24296114)
- nymphayol inhibits the reaction [Ethanol results in decreased positive regulation of glutathione peroxidase activity], in Stomach (PMID 25289771)
- Plant Extracts inhibits the reaction [Ethanol results in decreased positive regulation of glutathione peroxidase activity], in Myocytes, Cardiac (PMID 24296114)
- [Carbon Tetrachloride co-treated with Ethanol] results in increased positive regulation of hepatic stellate cell activation, in Liver, Hepatic Stellate Cells (PMID 30543783)
- methyl ferulate inhibits the reaction [[Carbon Tetrachloride co-treated with Ethanol] results in increased positive regulation of hepatic stellate cell activation], in Liver, Hepatic Stellate Cells (PMID 30543783)
- Ethanol results in increased positive regulation of histone H3-K14 acetylation, in Kidney (PMID 29548890)
- Ethanol results in increased positive regulation of histone H3-K14 acetylation, in Embryo, Mammalian, Kidney, Mesenchymal Stem Cells, Cells, Cultured (PMID 29548890)
- Ethanol results in increased positive regulation of histone H3-K27 acetylation, in Kidney (PMID 29548890)
- Ethanol results in increased positive regulation of histone H3-K27 acetylation, in Embryo, Mammalian, Kidney, Mesenchymal Stem Cells, Cells, Cultured (PMID 29548890)
- acetovanillone inhibits the reaction [Ethanol results in increased positive regulation of histone H3-K9 acetylation], in Hepatocytes, Cells, Cultured (PMID 20705415)
- Acetylcysteine inhibits the reaction [Ethanol results in increased positive regulation of histone H3-K9 acetylation], in Hepatocytes, Cells, Cultured (PMID 20705415)
- antimycin promotes the reaction [Ethanol results in increased positive regulation of histone H3-K9 acetylation], in Hepatocytes, Cells, Cultured (PMID 20705415)
- Buthionine Sulfoximine promotes the reaction [Ethanol results in increased positive regulation of histone H3-K9 acetylation], in Hepatocytes, Cells, Cultured (PMID 20705415)
- Ethanol results in increased positive regulation of histone H3-K9 acetylation, in Hepatocytes, Cells, Cultured (PMID 20705415)
- Ethanol results in increased positive regulation of histone H3-K9 acetylation, in Embryo, Mammalian, Kidney, Mesenchymal Stem Cells, Cells, Cultured (PMID 29548890)
- Hydrogen Peroxide promotes the reaction [Ethanol results in increased positive regulation of histone H3-K9 acetylation], in Hepatocytes, Cells, Cultured (PMID 20705415)
- Quercetin inhibits the reaction [Ethanol results in increased positive regulation of histone H3-K9 acetylation], in Hepatocytes, Cells, Cultured (PMID 20705415)
- Resveratrol inhibits the reaction [Ethanol results in increased positive regulation of histone H3-K9 acetylation], in Hepatocytes, Cells, Cultured (PMID 20705415)
- Rotenone promotes the reaction [Ethanol results in increased positive regulation of histone H3-K9 acetylation], in Hepatocytes, Cells, Cultured (PMID 20705415)
- Ethanol results in increased positive regulation of histone H3-K9 dimethylation, in Placenta (PMID 29802914)
- Ethanol affects positive regulation of interleukin-6 production, in Pancreas, Acinar Cells, Cell Line, Tumor (PMID 22280800)
- PTHLH protein affects the reaction [Ethanol affects positive regulation of interleukin-6 production], in Pancreas, Acinar Cells, Cell Line, Tumor (PMID 22280800)
- Ethanol results in increased positive regulation of JNK cascade, in Liver (PMID 32151596)
- p-coumaric acid inhibits the reaction [Ethanol results in increased positive regulation of JNK cascade], in Liver (PMID 32151596)
- carvacrol inhibits the reaction [Ethanol results in increased positive regulation of lipid catabolic process], in Stomach (PMID 37499997)
- Ethanol results in increased positive regulation of lipid catabolic process, in Stomach (PMID 37499997)
- Ethanol results in increased positive regulation of lipid metabolic process, in Liver (PMID 32151596)
- [Ethanol results in increased positive regulation of lipid metabolic process] which results in increased abundance of Alkadienes, in Liver (PMID 32151596)
- [Ethanol results in increased positive regulation of lipid metabolic process] which results in increased abundance of Thiobarbituric Acid Reactive Substances, in Liver (PMID 32151596)
- p-coumaric acid inhibits the reaction [Ethanol results in increased positive regulation of lipid metabolic process], in Liver (PMID 32151596)
- p-coumaric acid inhibits the reaction [[Ethanol results in increased positive regulation of lipid metabolic process] which results in increased abundance of Alkadienes], in Liver (PMID 32151596)
- p-coumaric acid inhibits the reaction [[Ethanol results in increased positive regulation of lipid metabolic process] which results in increased abundance of Thiobarbituric Acid Reactive Substances], in Liver (PMID 32151596)
- Ethanol results in increased positive regulation of lipid storage, in Liver (PMID 27795452)
- Plant Extracts inhibits the reaction [Ethanol results in increased positive regulation of lipid storage], in Liver (PMID 27795452)
- Silymarin inhibits the reaction [Ethanol results in increased positive regulation of lipid storage], in Liver (PMID 27795452)
- Ethanol results in increased positive regulation of locomotion involved in locomotory behavior (PMID 32497709)
- Cannabinoids inhibits the reaction [Ethanol results in increased positive regulation of MAPK cascade], in Liver (PMID 36453646)
- Ethanol results in increased positive regulation of MAPK cascade, in Liver (PMID 36453646)
- Ethanol results in increased positive regulation of neuron apoptotic process, in Hippocampus (PMID 32497709)
- Ethanol results in decreased positive regulation of nitric oxide biosynthetic process, in Gastric Mucosa (PMID 18506933)
- [Ethanol results in decreased positive regulation of nitric oxide biosynthetic process] which results in decreased abundance of Nitrogen Oxides, in Gastric Mucosa (PMID 18506933)
- Quercetin inhibits the reaction [Ethanol results in decreased positive regulation of nitric oxide biosynthetic process], in Gastric Mucosa (PMID 18506933)
- Quercetin inhibits the reaction [[Ethanol results in decreased positive regulation of nitric oxide biosynthetic process] which results in decreased abundance of Nitrogen Oxides], in Gastric Mucosa (PMID 18506933)
- Ethanol promotes the reaction [Estradiol results in increased positive regulation of organ growth], in Pituitary Gland (PMID 29769550)
- Ethanol affects positive regulation of p38MAPK cascade, in Intra-Abdominal Fat (PMID 24412557)
- Ethanol results in increased positive regulation of p38MAPK cascade, in Liver (PMID 32151596)
- p-coumaric acid inhibits the reaction [Ethanol results in increased positive regulation of p38MAPK cascade], in Liver (PMID 32151596)
- Ethanol results in decreased positive regulation of prostaglandin biosynthetic process, in Stomach (PMID 25289771)
- nymphayol inhibits the reaction [Ethanol results in decreased positive regulation of prostaglandin biosynthetic process], in Stomach (PMID 25289771)
- Ethanol inhibits the reaction [Hydrogen Peroxide results in increased positive regulation of protein serine/threonine kinase activity], in Hepatocytes, Cell Line, Tumor (PMID 20224005)
- Ethanol results in decreased positive regulation of protein serine/threonine kinase activity, in Hepatocytes, Cell Line, Tumor (PMID 20224005)
- fumonisin B1 inhibits the reaction [Ethanol inhibits the reaction [Hydrogen Peroxide results in increased positive regulation of protein serine/threonine kinase activity]], in Hepatocytes, Cell Line, Tumor (PMID 20224005)
- Imipramine inhibits the reaction [Ethanol inhibits the reaction [Hydrogen Peroxide results in increased positive regulation of protein serine/threonine kinase activity]], in Hepatocytes, Cell Line, Tumor (PMID 20224005)
- acetovanillone inhibits the reaction [Ethanol results in increased positive regulation of reactive oxygen species biosynthetic process], in Hepatocytes, Cells, Cultured (PMID 20705415)
- Acetylcysteine inhibits the reaction [Ethanol results in increased positive regulation of reactive oxygen species biosynthetic process], in Hepatocytes, Cells, Cultured (PMID 20705415)
- Ethanol results in increased positive regulation of reactive oxygen species biosynthetic process, in Hepatocytes, Cells, Cultured (PMID 20705415)
- Quercetin inhibits the reaction [Ethanol results in increased positive regulation of reactive oxygen species biosynthetic process], in Hepatocytes, Cells, Cultured (PMID 20705415)
- Resveratrol inhibits the reaction [Ethanol results in increased positive regulation of reactive oxygen species biosynthetic process], in Hepatocytes, Cells, Cultured (PMID 20705415)
- Ethanol results in increased positive regulation of response to drug, in Stomach (PMID 24337826)
- [Ethanol results in increased positive regulation of response to drug] which results in increased susceptibility to Indomethacin, in Stomach (PMID 24337826)
- Ethanol results in decreased positive regulation of superoxide dismutase activity, in Stomach (PMID 25289771)
- Ethanol results in decreased positive regulation of superoxide dismutase activity, in Myocytes, Cardiac (PMID 24296114)
- nymphayol inhibits the reaction [Ethanol results in decreased positive regulation of superoxide dismutase activity], in Stomach (PMID 25289771)
- Plant Extracts inhibits the reaction [Ethanol results in decreased positive regulation of superoxide dismutase activity], in Myocytes, Cardiac (PMID 24296114)
- Ethanol results in increased positive regulation of systemic arterial blood pressure, in Arteries (PMID 25598224)
- Ethanol inhibits the reaction [Cephalexin results in increased positive regulation of urine volume], in Kidney (PMID 15314997)
- beta-patchoulene analog inhibits the reaction [Ethanol results in decreased prostaglandin biosynthetic process], in Stomach (PMID 29339218)
- chebulagic acid inhibits the reaction [Ethanol results in decreased prostaglandin biosynthetic process], in Stomach (PMID 28963034)
- Ethanol results in decreased prostaglandin biosynthetic process, in Stomach (PMID 28456544, 28963034, 29339218)
- gamma-Aminobutyric Acid inhibits the reaction [Ethanol results in decreased prostaglandin biosynthetic process], in Stomach (PMID 28456544)
- Lansoprazole inhibits the reaction [Ethanol results in decreased prostaglandin biosynthetic process], in Stomach (PMID 29339218)
- Ethanol affects prostaglandin metabolic process, in Stomach (PMID 38341112)
- [Ethanol affects prostaglandin metabolic process] which results in decreased abundance of Dinoprostone, in Stomach (PMID 38341112)
- Omeprazole inhibits the reaction [[Ethanol affects prostaglandin metabolic process] which results in decreased abundance of Dinoprostone], in Stomach (PMID 38341112)
- wuji wan formula inhibits the reaction [[Ethanol affects prostaglandin metabolic process] which results in decreased abundance of Dinoprostone], in Stomach (PMID 38341112)
- Ethanol affects protein import into nucleus, in Bone Marrow, Stem Cells (PMID 31887396)
- [Ethanol affects protein import into nucleus] which results in increased import of EGR1 protein, in Bone Marrow, Stem Cells (PMID 31887396)
- [Ethanol affects protein import into nucleus] which results in increased import of EP300 protein, in Bone Marrow, Stem Cells (PMID 31887396)
- 3-methyladenine inhibits the reaction [Ethanol promotes the reaction [Mirtazapine results in increased protein lipidation]], in Embryo, Mammalian, Myoblasts, Cardiac, Cell Line (PMID 35066094)
- bafilomycin A1 promotes the reaction [Ethanol promotes the reaction [Mirtazapine results in increased protein lipidation]], in Embryo, Mammalian, Myoblasts, Cardiac, Cell Line (PMID 35066094)
- Ethanol promotes the reaction [Mirtazapine results in increased protein lipidation], in Embryo, Mammalian, Myoblasts, Cardiac, Cell Line (PMID 35066094)
- HMGB1 protein affects the reaction [Ethanol promotes the reaction [Mirtazapine results in increased protein lipidation]], in Embryo, Mammalian, Myoblasts, Cardiac, Cell Line (PMID 35066094)
- epigallocatechin gallate inhibits the reaction [[Ethanol results in increased protein modification process] which results in increased abundance of 3-nitrotyrosine], in Liver (PMID 20020850)
- epigallocatechin gallate inhibits the reaction [[Ethanol results in increased protein modification process] which results in increased abundance of 4-hydroxy-2-nonenal], in Liver (PMID 20020850)
- epigallocatechin gallate inhibits the reaction [[Ethanol results in increased protein modification process] which results in increased abundance of Dinitrophenols], in Liver (PMID 20020850)
- Ethanol results in increased protein modification process, in Liver (PMID 20020850)
- Ethanol results in increased protein modification process, in Liver, Cell Line, Tumor (PMID 28119953)
- [Ethanol results in increased protein modification process] which results in increased abundance of 3-nitrotyrosine, in Liver (PMID 20020850)
- [Ethanol results in increased protein modification process] which results in increased abundance of 4-hydroxy-2-nonenal, in Liver (PMID 20020850)
- [Ethanol results in increased protein modification process] which results in increased abundance of Dinitrophenols, in Liver (PMID 20020850)
- Fomepizole inhibits the reaction [Ethanol results in increased protein modification process], in Liver, Cell Line, Tumor (PMID 28119953)
- GSTP1 protein affects the reaction [Ethanol results in increased protein modification process], in Liver, Cell Line, Tumor (PMID 28119953)
- N-(1,3-benzodioxol-5-ylmethyl)-2,6-dichlorobenzamide inhibits the reaction [Ethanol results in increased protein modification process], in Liver, Cell Line, Tumor (PMID 28119953)
- pyrazole inhibits the reaction [Ethanol results in increased protein modification process], in Liver, Cell Line, Tumor (PMID 28119953)
- Docosahexaenoic Acids inhibits the reaction [Ethanol results in increased protein oxidation], in Hippocampus, Entorhinal Cortex (PMID 25029343)
- epigallocatechin gallate inhibits the reaction [Ethanol results in increased protein oxidation], in Liver (PMID 20020850)
